Organism: Homo sapiens

Regulation collected from pathway and interaction resources:
- Signalling regulators without a cited paper, each activates [this gene product]: DUOXA2 [KEGG, KEGG-MEDICUS]; NCF2 [Wang]; PRKCA, PRKCB, PRKCG [KEGG-MEDICUS]
- E2F4 (Transcription factor E2F4) induces transcription of [this gene product] [HTRI, HTRIdb, DoRothEA confidence D; PMID 11799066]
- Transcription factors without a cited paper, each regulates transcription of [this gene product]: STAT1 [IntAct, PAZAR, DoRothEA confidence A]
- hsa-miR-1343-3p targets the mRNA of [this gene product] [miRTarBase; PMID 33748270]
- hsa-miR-5193 targets the mRNA of [this gene product] [miRTarBase; PMID 33748270]

Intercellular roles and location: cell surface, cell surface enzyme, intracellular, plasma membrane, receptor, transmembrane

Target: DUOX2
Identifier: Q9NRD8
Protein name: Dual oxidase 2